Ortholog: Gnt-I system high-affinity gluconate transporter
KEGG ortholog K06155
Symbol: gntT

## Functional classification
- KEGG Orthology (KO) > Brite Hierarchies > Protein families: signaling and cellular processes > Transporters
- Transporters > Other transporters > Electrochemical potential-driven transporters

## Genes in model organisms
- Escherichia coli K-12 MG1655: gntT

## Cross-references
- COG: COG2610
- GO: 0015128
- TC: 2.A.8.1.4

## References
- Porco A et al. Molecular genetic characterization of the Escherichia coli gntT gene of GntI, the main system for gluconate metabolism. J Bacteriol 179:1584-90 (1997) PMID:9045817
